A KEGG ortholog group

The ortholog described above: glycosyltransferase
KEGG ortholog K13002
Symbol: wbyL
EC: 2.4.1.-
